Organism: Arabidopsis thaliana
Source: PlantGSEA

Genes (31):
B120 PBP1 SERAT2;1 AT5G14730 AT4G01870 AT1G76600 RHL41 AT1G03220 AT3G20340 OPR2 PUP18 AR781 CML23 AT2G22880 ERF5 AT5G40460 AT3G02840 IGMT3 AT1G26800 DIC2 AT3G62260 ABCB21 CYP71B22 AT2G25735 AT1G69890
PFA-DSP3 UGT73C6 ZAT11 AT2G21640 AT1G05575 PUB23

Set: CAMP_FLU_DARK/LIGHT_PARAQUAT_UP
Up-regulated specifically in flu after both dark/light shift and paraquat treatmenta (Table S3 PubmedID:14508004)
Collection: Literature
